Organism: Mus musculus
Source: CORUM
Purification: pull down; anti bait coimmunoprecipitation
Reference: PMID 15879597

Subunits (2):
- Fgf2 (fibroblast growth factor 2): Fibroblast growth factor 2
- Rps6ka3 (ribosomal protein S6 kinase A3): Ribosomal protein S6 kinase alpha-3

Complex: Fgf2-Rsk2 complex
Fgf2-Rsk2 complex phosphorylates histone H3 as well as several other proteins.
Functions: protein phosphorylation; nucleus
